Regulation of bicarbonate secretion in cholangiocytes
Calcium Signaling in Cholangiocytes: Methods, Mechanisms, and Effects. Michele Angela Rodrigues, et al. Int J Mol Sci. 2018 Dec;19(12):3913. PMC6321159, F1

Regulation of bicarbonate secretion in cholangiocytes. Separate signaling pathways that regulate secretion have been identified in large and small cholangiocytes. In large cholangiocytes, secretin receptors (SRs) on the basolateral membrane link to formation of cAMP, which leads to the activation of cystic fibrosis transmembrane conductance regulators (CFTRs), causing apical Cl− efflux. This also stimulates exocytic release of ATP into the ductular lumen, through a mechanism that has not yet been identified. Luminal ATP then binds to apical P2Y receptors to stimulate intracellular Ca2+ release via inositol 1,4,5-trisphosphate receptor isoform 3 (ITPR3), which in turn activates Cl− secretion through TMEM16A in the apical membrane. The resulting Cl− gradient across the apical membrane drives the AE2 Cl−/HCO3− exchanger, resulting in net HCO3− secretion. This pathway can also be activated directly by biliary ATP secreted from upstream hepatocytes. Alternatively, inositol 1,4,5-trisphosphate (InsP3) formed from the stimulation of the M3 muscarinic receptor can stimulate secretion, although there is some evidence that this may act through Ca2+ released from ITPR1 and ITPR2 rather than ITPR3. Small cholangiocytes lack SRs and CFTRs, but have the same apical calcium signaling machinery to link to HCO3− secretion that is found in large cholangiocytes. Figure modified in part from References [,].
